The self-sustaining cycle that regenerates coenzyme bound to PGDH during biosynthesis of l-serine in E
D-3-Phosphoglycerate Dehydrogenase. Gregory A. Grant. Front Mol Biosci. 2018;5:110. PMC6300728, Figure 11

The self-sustaining cycle that regenerates coenzyme bound to PGDH during biosynthesis of l-serine in E. coli. The NADH that is produced during the conversion of PGA to PHP is converted back to NAD+in situ by conversion of αKG to αHG. The αKG is formed from glutamate by the second enzyme in the pathway, PSAT. Reprinted from Grant () with permission from the American Chemical Society.

Possible Homo sapiens genes, matched automatically to the figure's text: PHGDH, PSPH, SOX3
